SERPINH1 (serpin peptidase inhibitor, clade H (heat shock protein 47), member 1, (collagen binding protein 1))
Signalling relations curated in SPIKE. Organism: Homo sapiens.

Interacts with: TSC22D1 (IP) [PMID 17353931]; GRB2 (Y2H) [PMID 17145710]; SLC35F6 (Y2H) [PMID 16169070]; VCL (IP) [PMID 16189514]; CD9 (IP) [PMID 16189514]